9,10-dimethoxy-3,3-dimethyl-7,7a,13,13atetrahydro-3H-chromeno(3,4-b)pyrano(2,3-h)chromen-7-ol
Homo sapiens, Comparative Toxicogenomics Database, MeSH C569212

9,10-dimethoxy-3,3-dimethyl-7,7a,13,13atetrahydro-3H-chromeno(3,4-b)pyrano(2,3-h)chromen-7-ol results in decreased expression of protein:
- AGO2 (PMID 21535412)
